# (R)-2-hydroxystearate:NAD+ oxidoreductase
KEGG reaction R03021

## Equation
(R)-2-Hydroxystearate + NAD+ <=> 2-Oxooctadecanoic acid + NADH + H+

## Compounds
NAD+ (C00003, C21H28N7O14P2)
NADH (C00004, C21H29N7O14P2)
H+ (C00080, H)
2-Oxooctadecanoic acid (C00869, C18H34O3)
(R)-2-Hydroxystearate (C03042, C18H36O3)

## Substrate-product pairs
NAD+ / NADH (RC00001)
2-Oxooctadecanoic acid / (R)-2-Hydroxystearate (RC00031)

## Enzymes
(R)-2-hydroxy-fatty-acid dehydrogenase (EC 1.1.1.98)

## Cross-references
RHEA: 15952
